MRPS18C (Homo sapiens): relations recorded in Comparative Toxicogenomics Database
Pathway Commons computed the links between genes from records about chemicals. Many just mean that two genes share a chemical or a treatment in the cited papers.

MRPS18C has its state changed by ABCB1 [PMID 25728017, 28903495]; ALAD [PMID 16341691, 19515364, 20510440, 28903495, 30025905, 30081045]; ALDH2 [PMID 28212632, 28903495]; AQP7 [PMID 11972053, 32406909]; AQP9 [PMID 11972053, 19341753, 32406909]; AS3MT [PMID 28537708, 32406909]; BACH1 [PMID 28903495, 36096218]; CTSL [PMID 23968587, 32406909]; GCLM [PMID 25728017, 28903495]; GSTO1 [PMID 16930657, 32406909]; GSTT1 [PMID 25728017, 28903495]; HECTD4 [PMID 28212632, 28903495]; MT2A [PMID 22005883, 28903495]; MYL2 [PMID 28212632, 28903495]; PNP [PMID 12928150, 19248796, 32406909]; SLC11A2 [PMID 25483413, 28903495]; SLC4A7 [PMID 17687451, 28903495]; SLCO1B1 [PMID 16479312, 32406909]; STIM1 [PMID 24953315, 28903495]; TRPC1 [PMID 24953315, 28903495]; VDR [PMID 19515364, 20692022, 23433214, 28903495].
MRPS18C is affected by (+)-catechin [PMID 24763279]; 4-phenylbutyric acid [PMID 14583596]; CGP 52608 [PMID 28238834]; Lactic Acid [PMID 30851411]; T-2 toxin [PMID 31863870]; all-trans-retinoic acid [PMID 33167477]; arsenite(3-) [PMID 32406909]; benzo[a]pyrene [PMID 27901495]; cadmium atom [PMID 35301059]; cannabidiol [PMID 27714895]; cylindrospermopsin [PMID 24921660]; dicrotophos [PMID 28302478]; isobutanol [PMID 29432896]; lead(0) [PMID 28903495]; leflunomide [PMID 28988120, 29427785]; lipopolysaccharide [PMID 31059760]; methyl methanesulfonate [PMID 23649840]; methylmercury chloride [PMID 28001369]; paracetamol [PMID 31059760]; ribonucleotide; valproic acid [PMID 29154799].
MRPS18C is in a complex with G3BP1; RORA.